Pathway figure: Comprehensive model of nitrogen and phosphorus interaction at different levels
Paper: The Impact of Nitrogen and Phosphorus Interaction on Growth, Nutrient Absorption, and Signal Regulation in Woody Plants. Xiaan Tang, et al. Biology (Basel). 2025 May;14(5). PMC12108901, F7
Automatic matches of the figure's words to Homo sapiens gene names (unchecked): DAO, IMP3, PEPC

Caption: Comprehensive model of nitrogen and phosphorus interaction at different levels. +N,−P vs. −N,−P (first box on the left), +N,+P vs. −N,+P (second box on the left), −N,+P vs. −N, −P (middle box), and +N,+P vs. +N,−P (first box on the right). In the metabolic pathway, a solid arrow indicates a direct step, while a dotted arrow signifies an indirect step. On the color scale, green indicates an increase, while red indicates a decrease. Inositol Phosphates (IPs), Inositol (I), Phosphoenolpyruvate (PEP), Multidrug and Toxic Compound Extrusion (MATE), Aluminum-activated Malate Transporter (ALMT), Acid Phosphatases (APs), Nitrite Reductase A (NirA)
